Proposed metabolic pathway involved in methanol assimilation by sycamore cells (the origin of methyl-Beta-d-glucopyranoside is not indicated)
Metabolism of Methanol in Plant Cells. Carbon-13 Nuclear Magnetic Resonance Studies. Elizabeth Gout, et al. Plant Physiol. 2000 May;123(1):287-296. PMC59002, F7

Proposed metabolic pathway involved in methanol assimilation by sycamore cells (the origin of methyl-β-d-glucopyranoside is not indicated). Enzymes: 1, Formyltetrahydrofolate synthetase; 2, methenyl H4Pte-Glun cyclohydrolase; 3, methylenetetrahydrofolate dehydrogenase; 4, Ser hydroxymethyltransferase; 5, Gly decarboxylase; 6, methylenetetrahydrofolate reductase; 7, cobalamin-independent Met synthase; 8, S-adenosyl-Met synthetase; 9, methyltransferase; 10, S-adenosylhomo-Cys hydrolase; 11, cystathionine γ-synthase and cystathionine β-lyase; 12, methanol oxidase and formaldehyde dehydrogenase. H4FGlun, 5,6,7,8 tetrahydropteroylpoly-Glu (tetrahydrofolate); CHOH4F-Glun, 10-formyltetrahydrofolate; CHH4F-Glun, 5,10-methenyltetrahydrofolate; CH2H4F-Glun, 5,10-methylenetetrahydrofolate; CH3H4FGlun, 5-methyltetrahydrofolate; SAM, S-adenosyl-Met; SAH, S-adenosylhomo-Cys. ●, (13C) carbon.
